MNXR104684: Triacylglycerol acylhydrolase (18:1(11Z)/18:1(11Z)/18:0)

Reaction: 1,2-Diacyl-sn-glycerol (1,2-di-(11Z)-octadecenoyl, 18:1(11Z)/18:1(11Z)) + octadecanoate = Triacylglycerol (18:1(11Z)/18:1(11Z)/18:0) + H2O
Not balanced or not checked.

The same reaction in each source database:
- BiGG TAGAH18111Z18111Z180 (Triacylglycerol acylhydrolase (18:1(11Z)/18:1(11Z)/18:0)): H+ + Octadecanoate (n-C18:0) + 1,2-Diacyl-sn-glycerol (1,2-di-(11Z)-octadecenoyl, 18:1(11Z)/18:1(11Z)) = H2O H2O + Triacylglycerol (18:1(11Z)/18:1(11Z)/18:0)
